Ortholog: Mpv17-like protein
KEGG ortholog K13349
Symbol: MPV17L

Pathways
* Peroxisome (map04146)

Genes in model organisms
* Homo sapiens (human): MPV17L
* Mus musculus (house mouse): Mpv17l
* Drosophila melanogaster (fruit fly): CG12355, plh
* Rattus norvegicus (rat): Mpv17l
* Danio rerio (zebrafish): mpv17l, si:ch211-120k19.1

References
* Iida R et al. Human Mpv17-like protein is localized in peroxisomes and regulates expression of antioxidant enzymes. Biochem Biophys Res Commun 344:948-54 (2006) PMID:16631601
